# TET2
Type: protein
Organism: Homo sapiens
Identifier: Q6N021
Protein name: Methylcytosine dioxygenase TET2

Targets:
1. TET2 down-regulates Proliferation (phenotype) (indirect). PMID 25601757
2. TET2 up-regulates OGT by binding. PMID 23353889
3. TET2 up-regulates the activity of WT1 by binding. PMID 25601757